Reaction: UDP (MNXM1102128) + 3-alpha-D-Galactosyl-[lipopolysaccharide glucose] (MNXM7004) = UDP-alpha-D-galactose (MNXM1104754) + Lipopolysaccharides (MNXM738754)
Not balanced or not checked.
Compounds:
- UDP (MNXM1102128; chebi:58223), C9H11N2O12P2, charge -3, SMILES O=C1C=CN([C@@H]2O[C@H](COP(=O)([O-])OP(=O)([O-])[O-])[C@@H](O)[C@H]2O)C(=O)N1
- 3-alpha-D-Galactosyl-[lipopolysaccharide glucose] (MNXM7004; keggC:C04473)
- UDP-alpha-D-galactose (MNXM1104754; chebi:66914), C15H22N2O17P2, charge -2, SMILES O=C1C=CN([C@@H]2O[C@H](COP(=O)([O-])OP(=O)([O-])O[C@H]3O[C@H](CO)[C@H](O)[C@H](O)[C@H]3O)[C@@H](O)[C@H]2O)C(=O)N1
- Lipopolysaccharides (MNXM738754; seedM:cpd27415), C162H281N2O89P4*, charge -10, SMILES [*]O[C@H]1[C@H](O)[C@@H](O)[C@@H](O[C@H]2[C@@H](O[C@@H]3[C@@H](O)[C@@H](O[C@@H]4[C@H](O)[C@H](O[C@@H]5[C@H](O)[C@@H](O[C@H]6[C@@H]([C@H](O)CO)O[C@@](OC[C@H]7O[C@@H](OC[C@H]8O[C@H](OP(=O)([O-])[O-])[C@H](NC(=O)C[C@H](O)CCCCCCCCCCC)[C@@H](OC(=O)C[C@H](O)CCCCCCCCCCC)[C@@H]8O)[C@H](NC(=O)C[C@@H](CCCCCCCCCCC)OC(=O)CCCCCCCCCCC)[C@@H](OC(=O)C[C@@H](CCCCCCCCCCC)OC(=O)CCCCCCCCCCCCC)[C@@H]7OP(=O)([O-])[O-])(C(=O)[O-])C[C@H]6O[C@]6(C(=O)[O-])C[C@@H](O)[C@@H](O)[C@@H]([C@H](O)CO)O6)O[C@H]([C@@H](O)CO)[C@H]5OP(=O)([O-])[O-])O[C@H]([C@H](O)CO[C@H]5O[C@H]([C@@H](O)CO)[C@@H](O)[C@H](O)[C@@H]5O)[C@H]4OP(=O)([O-])[O-])O[C@H](CO[C@H]4O[C@H](CO)[C@H](O)[C@H](O)[C@H]4O)[C@H]3O)O[C@H](CO)[C@@H](O)[C@@H]2O)O[C@@H]1CO[C@H]1OC([C@@H](O)CO)[C@@H](O)[C@H](O)[C@@H]1O

The same reaction in each source database:
- ModelSEED: UDP-galactose + Lipopolysaccharides = UDP + 3-alpha-D-Galactosyl-[lipopolysaccharide glucose]

Names: uridine diphosphate galactose:lipopolysaccharide alpha-3-galactosyltransferase; 2.4.1.44-RXN.c; UDP-galactose:lipopolysaccharide 3-alpha-D-galactosyltransferase; UDP-galactose:lipopolysaccharide alpha,3-galactosyltransferase; UDP-galactose:polysaccharide galactosyltransferase; lipopolysaccharide 3-alpha-galactosyltransferase; uridine diphosphogalactose-lipopolysaccharide alpha,3-galactosyltransferase
EC numbers: 2.4.1.44 (lipopolysaccharide 3-alpha-galactosyltransferase)
Source identifiers: ModelSEED rxn17598
MetaNetX MNXR174137
